Relations of Homo sapiens SAA1 in Comparative Toxicogenomics Database, through Pathway Commons
This database curates links between chemicals and genes. Its gene-to-gene pairs are inferred by rule, often only because both genes are linked to the same chemical, so the cited papers may not show a direct effect.

SAA1 has its expression controlled by CDKN1A; IL1A; IL1B; IL6; INS [PMID 28628672]; OSM.
SAA1 is affected by 17beta-estradiol [PMID 14699072]; 2,2',5,5'-tetrachlorobiphenyl [PMID 36804509]; 2,3,7,8-tetrachlorodibenzodioxine [PMID 21493753]; 3-isobutyl-1-methyl-7H-xanthine [PMID 28628672]; 5-fluorouracil [PMID 16101138]; CGP 52608 [PMID 28238834]; Gold [PMID 29705079]; Lactic Acid [PMID 30851411]; T-2 toxin [PMID 31863870]; aldehyde [PMID 25014914]; all-trans-retinoic acid [PMID 23830798]; alpha-naphthoflavone [PMID 21127131]; anthra[1,9-cd]pyrazol-6(2H)-one [PMID 12832416]; aripiprazole [PMID 31476115]; aristolochic acid A [PMID 33212167]; baricitinib [PMID 23968543]; benzo[a]pyrene [PMID 23735875, 25908611, 27901495, 32417428, 35870112]; butanal [PMID 26079696]; calcitriol [PMID 21592394]; chloropicrin [PMID 26352163]; chromium(6+) [PMID 28596144]; cisplatin [PMID 11099651, 27392435]; dexamethasone [PMID 25047013, 28628672]; formaldehyde [PMID 27664576]; hydrogen peroxide [PMID 32949572].
SAA1 is affected by indometacin [PMID 28628672]; nickel sulfate [PMID 18651567]; obeticholic acid [PMID 27939613]; ozone [PMID 28533327, 31476115, 31626304]; paracetamol [PMID 26690555, 29067470]; parthenolide [PMID 16921510]; pentanal [PMID 26079696]; perfluorododecanoic acid [PMID 35337807]; perfluorononanoic acid [PMID 35337807]; perfluorooctane-1-sulfonic acid [PMID 33772556]; perfluorooctanoic acid [PMID 33772556]; poly(ethylene glycol) [PMID 24888373]; propanal [PMID 26079696]; silicon dioxide [PMID 25895662]; sodium arsenite [PMID 29319823, 34032870]; sulfluramid [PMID 35337807]; sulforaphane [PMID 31838189]; sulindac [PMID 15190207]; testosterone [PMID 21592394]; tofacitinib [PMID 21844139, 23968543]; transplatin [PMID 11099651]; zoledronic acid [PMID 24714768].
SAA1 is in a complex with RORA; TLR2.